# Lcat, lecithin cholesterol acyltransferase (Mus musculus)

Lipid-related gene in the LIPID MAPS Proteome Database (LMP002710). Gene ID 16816. UniProt P16301.

Synonyms: AI046659; D8Wsu61e
Map Location: 8 D3 8 53.06 cM
EC Number: 2.3.1.43
Catalytic Activity: Phosphatidylcholine + a sterol = 1- acylglycerophosphocholine + a sterol ester. {ECO:0000255 PROSITE- ProRule:PRU10037}.
Disruption Phenotype: Null mice exhibit a 7-fold increase in the cholesteryl ester fatty acid CEFA ratio of APOB lipoprotein CEs. There is also a 3.6 increase in vascular ring O(2) production and plasma phospholipid (PL)-bound-F2-isoprostane levels. This effect is paradoxically reversed in the APOE knockout background. {ECO:0000269 PubMed:11809774, ECO:0000269 PubMed:11893779, ECO:0000269 PubMed:19065001}.
Enzyme Regulation: APOA1 is the most potent activator in plasma. Also activated by APOE, APOC1 and APOA4. {ECO:0000269 PubMed:15654758, ECO:0000269 PubMed:19065001}.
Function: Central enzyme in the extracellular metabolism of plasma lipoproteins. Synthesized mainly in the liver and secreted into plasma where it converts cholesterol and phosphatidylcholines (lecithins) to cholesteryl esters and lysophosphatidylcholines on the surface of high and low density lipoproteins (HDLs and LDLs). The cholesterol ester is then transported back to the liver. Also produced in the brain by primary astrocytes, and esterifies free cholesterol on nascent APOE-containing lipoproteins secreted from glia and influences cerebral spinal fluid (CSF) APOE- and APOA1 levels. Together with APOE and the cholesterol transporter ABCA1, plays a key role in the maturation of glial-derived, nascent lipoproteins. Required for remodeling high-density lipoprotein particles into their spherical forms (By similarity). Has a preference for plasma 16:0-18:2 or 18:O-18:2 phosphatidylcholines. {ECO:0000250, ECO:0000269 PubMed:11809774, ECO:0000269 PubMed:11893779, ECO:0000269 PubMed:15654758, ECO:0000269 PubMed:19065001}.
Similarity: Belongs to the AB hydrolase superfamily. Lipase family. {ECO:0000305}.
Subcellular Location: Secreted. Note=Secreted into blood plasma. Produced in astrocytes and secreted into cerebral spinal fluid (CSF) (By similarity). {ECO:0000250}.
Tissue Specificity: Abundantly expressed in liver, brain and testis with highest levels in liver. In the brain, found in cerebellum, cerebral cortex, hippocampus and brain stem. Located to neurons and neuroglia. {ECO:0000269 PubMed:19065001, ECO:0000269 PubMed:2600083}.
KEGG pathways: Glycerophospholipid metabolism
Reactome pathways: HDL-mediated lipid transport; Lipoprotein metabolism
GO function: phosphatidylcholine-sterol O-acyltransferase activity (IDA)
GO process: cholesterol esterification (IEA); cholesterol homeostasis (IEA); cholesterol metabolic process (IDA); cholesterol transport (ISO); high-density lipoprotein particle remodeling (IEA); lipoprotein biosynthetic process (IDA); phosphatidylcholine biosynthetic process (IEA); regulation of high-density lipoprotein particle assembly (IDA); reverse cholesterol transport (IEA); very-low-density lipoprotein particle remodeling (IEA)
GO component: extracellular space (IDA); extracellular vesicular exosome (IEA); high-density lipoprotein particle (IEA)
Domains: Alpha/Beta hydrolase fold; Lecithin:cholesterol/phospholipid:diacylglycerol acyltransferase